# C-type lectin domain family 1 member A (gene CLEC1A, UniProt Q0VCS6, BMDBP02077)

Organism: Bos taurus
Type: enzyme
General function: Involved in sugar binding

## Associated metabolites
Sucrose